Transcription factor: sxc (super sex combs)
Species: Drosophila melanogaster
Database: DroID transcription factor to gene interactions

Targets from modENCODE-24-JAN-11 (561):
14-3-3epsilon, Abcd1, abd-A, Ac13E, Acbp1, Acbp6, agt, Akap200, al, Alh, Ance-4, Ank, anne, Anp, Antp, AnxB9, AP-2mu, ash2, Ask1, Atg9, ATPsynC, Axn, Axs, babo, Bacc,
bam, BaraA1, BCAS2, bif, Blos2, boly, bowl, Bsg, Btk, Bx, C15, CaBP1, CaMKI, capt, Cbp20, CCT2, CCT4, Cdc2rk, CG10031, CG10352, CG10365, CG10494, CG1074, CG10916, CG10962,
CG10973, CG11030, CG11035, CG11106, CG11369, CG11378, CG11964, CG11970, CG12054, CG12321, CG1246, CG12782, CG12920, CG12995, CG13008, CG13021, CG13067, CG13398, CG13457, CG1354, CG13560, CG14005, CG14050, CG14275, CG14352,
CG14710, CG14968, CG15167, CG15347, CG15358, CG15561, CG15629, CG15740, CG15814, CG15905, CG17048, CG17141, CG17224, CG17264, CG17327, CG1737, CG1738, CG17549, CG17717, CG17746, CG17754, CG17777, CG18278, CG18294, CG1847,
CG18508, CG18766, CG1910, CG2854, CG2991, CG30036, CG30059, CG30203, CG30280, CG30281, CG30288, CG3062, CG3091, CG31038, CG3104, CG31139, CG31140, CG31229, CG31249, CG31406, CG31415, CG31650, CG31689, CG31815, CG31917,
CG32069, CG32081, CG32102, CG3213, CG32192, CG32213, CG32280, CG32563, CG32642, CG32713, CG32755, CG32833, CG33172, CG33181, CG33229, CG33752, CG33912, CG33914, CG33995, CG34149, CG34179, CG34185, CG34242, CG34248, CG34324,
CG3436, CG34417, CG34431, CG3505, CG3558, CG3842, CG4080, CG42263, CG42342, CG42375, CG42464, CG42465, CG42467, CG42675, CG42784, CG4364, CG43980, CG44325, CG4716, CG4935, CG5001, CG5043, CG5098, CG5126, CG5149,
CG5292, CG5412, CG5715, CG5966, CG5986, CG6041, CG6153, CG6321, CG6583, CG6650, CG6770, CG6785, CG6959, CG7130, CG7183, CG7218, CG7239, CG7322, CG7518, CG7564, CG7646, CG7768, CG7789, CG7896, CG7943,
CG7987, CG7988, CG8010, CG8031, CG8097, CG8119, CG8176, CG8420, CG8642, CG8851, CG9215, CG9231, CG9288, CG9328, CG9330, CG9400, CG9630, CG9686, CG9897, cher, ci, cic, Cirl, Cka, CkIalpha,
ClC-b, CLIP-190, cnc, cola, colt, Cortactin, corto, Cpr5C, CR12842, CR31958, crb, CrebB, crok, crol, Csas, CtBP, CycB3, CycE, Cyp4ae1, Cyp4d1, Cyp4d14, Cyp4d2, Cyp4g15, dan, danr,
dco, Ddrgk1, Der-1, Dfd, Dgp-1, Dlip1, dmGlut, Dp1, dpp, Dr, drm, Droj2, dysf, E(spl)mdelta-HLH, E2f1, E5, eag, eas, Edg84A, eff, egl, eIF2Bbeta, eIF3a, eIF4E3, elB,
EMC10, ems, Eno, Etfb, Exo84, ey, eya, Fatp1, FBgn0004009, FBgn0005630, FBgn0010812, FBgn0028665, FBgn0031464, FBgn0033356, FBgn0033465, FBgn0037636, FBgn0038220, FBgn0052226, FBgn0053199, FBgn0086899, FBgn0260388, FBgn0261606, FBgn0263131, FBgn0266375, Fbxl7,
fd102C, fd96Cb, fkh, fs(2)ltoPP43, galectin, Gapdh1, GckIII, Gclc, Gdh, gfzf, gl, GluRIIE, Gp93, Gprk2, grn, gro, grsm, Gsc, gudu, gukh, H15, hec, hh, HINT1, Hnf4,
Hr3, Hrb27C, Hrb98DE, Hs6st, Hsc70-4, hth, hwt, Idgf4, IntS6, IPIP, Ipp, jet, jhamt, jigr1, Jon25Biii, jumu, Jupiter, jvl, Karybeta3, kat80, kay, KdelR, Kdm3, Kr-h1, l(3)L1231,
lbe, lbl, Lcch3, Lim1, Liprin-beta, lncRNA:CR32111, lncRNA:CR42862, lost, LpR2, Lrr47, LysX, m, mAcon1, Madm, Mbs, Mcr, MED17, MED25, Megf8, mei-41, meso18E, metro, mfrn, MFS3, Mgat2,
mid, Mks1, mod(mdg4), Moe, moody, mRpL47, mRpS21, Msp300, mts, mtSSB, Muc68D, Mur11Da, myo, Myo61F, Mys45A, N, NANS, ND-13B, ND-15, ND-B14.5A, ND-B17, Ndf, NdufA3, NdufV3, nemy,
Nep6, nero, net, NLaz, Noa36, noc, nop5, Nrd1, Nuak, nub, Nup37, Obp18a, Obp50d, Obsc, obst-A, okr, opa, Or7a, Ost48, p24-1, Pat1, pb, pdm2, Pdxk, PGRP-LA,
Phax, Piezo, Pkc98E, Pmm2, Pmvk, Pnn, PNPase, pnr, pnt, PolE1, Polr3B, PolZ1, Poxm, Pp1-87B, PPO3, prd, Prim2, Prosalpha4, Prp8, ps, Ptip, puc, puf, pum, Pus10,
pyx, Rab11, Rab3GAP1, Rack1, Rad23, RagA-B, raskol, Rbf, Rgk2, Rh5, RhoGAP15B, rin, rn, Rox8, RpL29, RpL32, RpL36A, RpL4, RpLP0, Rpn13R, Rpn7, RpS21, RpS27, RpS28a, RpS3,
RpS7, Rrp40, RSG7, Rsph3, RtcB, Rtel1, Rtnl1, salm, sas, Sas-4, SCCRO4, Scr, sd, Sec13, SelT, SERCA, Sfp24C1, Sgf29, Sgsh, Shal, sif, siz, SK, slmo, Slu7,
SmB, SNF4Agamma, snRNP-U1-70K, snRNP-U1-C, sob, Sodh2, SoxN, Spc25, SppL, Spt7, sqd, sr, srl, srp, ss, Ssadh, stai, Ste:CG33241, Ste:CG33245, Ste:CG33246, Svil, Svip, svp, swif, Sym,
Syp, Syx1A, Tango14, Tcs4, tefu, TFAM, TfAP-2, Tfb5, Tgi, Tgt, tin, tkv, Tom7, toy, Tpr2, Trhn, Trp1, Tsf2, Tsp96F, ttk, twe, Uba5, UGP, Ugt37C2, Usp39,
vers, Vlet, Vps13D, Vps15, Vps2, Vps36, Wdr62, whd, x16, Xrp1, Zip48C
